Organism: Homo sapiens
Source: CollecTRI
Content: signed transcription factor to target gene interactions collected from curated and text-mined resources

Repressed targets (5):
- AR (androgen receptor): GOA; PMID 15572661
- BIRC3 (baculoviral IAP repeat containing 3): NTNU curated; PMID 16982744
- AIRE (autoimmune regulator): TRRUST; PMID 20185822
- NR3C1 (nuclear receptor subfamily 3 group C member 1): GOA; PMID 17081986
- ETS1 (ETS proto-oncogene 1, transcription factor): GOA; PMID 10698492

Transcription factor: DAXX (death domain associated protein)
